nucleoside-triphosphate---adenylate kinase
EC 2.7.4.10
Class: Transferases > Transferring phosphorus-containing groups > Phosphotransferases with a phosphate group as acceptor
Systematic name: nucleoside-triphosphate:AMP phosphotransferase
Also called: guanosine triphosphate-adenylate kinase; nucleoside triphosphate-adenosine monophosphate transphosphorylase; GTP:AMP phosphotransferase; isozyme 3 of adenylate kinase

Reaction:
  nucleoside triphosphate + AMP = nucleoside diphosphate + ADP

Reactions in KEGG:
  UTP + AMP <=> UDP + ADP (R00157)
  Nucleoside triphosphate + AMP <=> NDP + ADP (R00333)

Substrates:
  nucleoside triphosphate; AMP

Products:
  nucleoside diphosphate; ADP

Pathways:
  Purine metabolism (map00230)
  Biosynthesis of secondary metabolites (map01110)

Comment:
  Many nucleoside triphosphates can act as donors.

Orthologs:
  nucleoside-triphosphate--adenylate kinase (AK3, K00944): human AK3; budding yeast ADK2

History:
  EC 2.7.4.10 created 1965

References:
  Albrecht GJ. Purification and properties of nucleoside triphosphate-adenosine monophosphate transphosphorylase from beef heart mitochondria. Biochemistry 9:2462-70 (1970) PMID:5423264
  CHIGA M et al. Nucleotide transphosphorylases from liver. II. Purification and properties of a 6-oxypurine nucleoside triphosphate-adenosine monophosphate transphosphorylase from swine liver. J Biol Chem 236:1800-5 (1961) PMID:13693071
